A drug

[Efficacy]
* Laxative

[Class]
* Gastrointestinal agent
* DG01770  Laxative

Name of this drug: Cascara sagrada (USP)
KEGG drug D04396
Also called: Cascara sagrada fluidextract

[Classification]
* Anatomical Therapeutic Chemical (ATC) classification > A ALIMENTARY TRACT AND METABOLISM > A06 DRUGS FOR CONSTIPATION > A06A DRUGS FOR CONSTIPATION > A06AB Contact laxatives > A06AB07 Cascara
* Therapeutic category of drugs in Japan > 2  Agents affecting individual organs > 23  Digestive organ agents > 235  Purgatives, clysters > 2354  Phytochemical agents
* Classification of Japanese OTC drugs > Agents for digestive organs > 17 Cathartics
* Risk category of Japanese OTC drugs > Designated second-class OTC drugs > Crude drugs > Cascara sagrada
* Risk category of Japanese OTC drugs > Second-class OTC drugs > Crude drugs > Cascara sagrada
* Risk category of Japanese OTC drugs > Third-class OTC drugs > Crude drugs > Cascara sagrada
* Drug groups > Gastrointestinal agent > DG01770  Laxative
* Drug classes > Gastrointestinal agent > DG01770  Laxative

[Comment]
* Therapeutic category: 2354
* ATC code: A06AB07
* Product: D04396<JP>

[Cross-references]
* CAS: 8015-89-2
* PubChem: 17398093
